FOE 5043
Rattus norvegicus, Comparative Toxicogenomics Database, MeSH C094127

FOE 5043 affects the activity of protein:
- Tspo (PMID 23611293)
